Equation: soyasapogenol B + UDP-alpha-D-glucuronate = soyasapogenol B 3-O-beta-D-glucuronate + UDP + H(+)
Left side:
- soyasapogenol B: CHEBI:9209; formula C30H50O3, charge 0; SMILES CC1(C)C[C@@H](O)[C@]2(C)CC[C@]3(C)C(=CC[C@@H]4[C@@]5(C)CC[C@H](O)[C@](C)(CO)[C@@H]5CC[C@]43C)[C@@H]2C1
- UDP-alpha-D-glucuronate [UDP-α-D-glucuronate(3−)]: CHEBI:58052; formula C15H19N2O18P2, charge -3; SMILES O=C([O-])[C@H]1O[C@H](OP(=O)([O-])OP(=O)([O-])OC[C@H]2O[C@@H](n3ccc(=O)[nH]c3=O)[C@H](O)[C@@H]2O)[C@H](O)[C@@H](O)[C@@H]1O
Right side:
- soyasapogenol B 3-O-beta-D-glucuronate [soyasapogenol B 3-O-β-glucuronate]: CHEBI:62441; formula C36H57O9, charge -1; SMILES CC1(C)C[C@@H](O)[C@]2(C)CC[C@]3(C)C(=CC[C@@H]4[C@@]5(C)CC[C@H](O[C@@H]6O[C@H](C(=O)[O-])[C@@H](O)[C@H](O)[C@H]6O)[C@](C)(CO)[C@@H]5CC[C@]43C)[C@@H]2C1
- UDP [UDP(3−)]: CHEBI:58223; formula C9H11N2O12P2, charge -3; SMILES O=c1ccn([C@@H]2O[C@H](COP(=O)([O-])OP(=O)([O-])[O-])[C@@H](O)[C@H]2O)c(=O)[nH]1
- H(+) [hydron]: CHEBI:15378; formula H, charge 1; SMILES [H+]
Reaction SMILES (left to right): [H][C@]12C/C=C3/[C@]4([H])CC(C)(C)C[C@@H](O)[C@]4(C)CC[C@@]3(C)[C@]1(C)CC[C@]1([H])[C@]2(C)CC[C@H](O)[C@]1(C)CO.O=C1C=CN([C@@H]2O[C@H](COP(=O)([O-])OP(=O)([O-])O[C@H]3O[C@H](C(=O)[O-])[C@@H](O)[C@H](O)[C@H]3O)[C@@H](O)[C@H]2O)C(=O)N1>>[H][C@]12C/C=C3/[C@]4([H])CC(C)(C)C[C@@H](O)[C@]4(C)CC[C@@]3(C)[C@]1(C)CC[C@]1([H])[C@]2(C)CC[C@H](O[C@@H]2O[C@H](C(=O)[O-])[C@@H](O)[C@H](O)[C@H]2O)[C@]1(C)CO.O=C1C=CN([C@@H]2O[C@H](COP(=O)([O-])OP(=O)([O-])[O-])[C@@H](O)[C@H]2O)C(=O)N1.[H+]
Status: approved, chemically balanced.

Literature: PMID:12172845

Enzyme classification: EC 2.4.1.262, soyasapogenol glucuronosyltransferase
Gene Ontology function: GO:0102793 soyasapogenol B glucuronosyltransferase activity
Cross-references: MetaCyc RXN-8086; KEGG R09636
Rhea entry RHEA:31475.
